# TOFA
Type: synthetic organic

Targets:
1. Acetyl-CoA carboxylase 1 [ACACA] (inhibitor, inhibition, selective; pIC50 4.9; human; PMID 14612531)
2. Acetyl-CoA carboxylase 2 [ACACB] (inhibitor, inhibition, selective; pIC50 4.9; human; PMID 14612531)